MNXR176668: RXN-13334.c

Reaction: 1D-myo-inositol 1,4-bisphosphate (MNXM1103941) + DIACYLGLYCEROL (MNXM1108365) + H(+) (MNXM1) = CPD-1108 (MNXM727360) + H2O (WATER)
Mass and charge balanced.
Compounds:
- 1D-myo-inositol 1,4-bisphosphate (MNXM1103941; chebi:58282), C6H10O12P2, charge -4, SMILES O=P([O-])([O-])O[C@H]1[C@H](O)[C@@H](O)[C@H](OP(=O)([O-])[O-])[C@@H](O)[C@H]1O
- DIACYLGLYCEROL (MNXM1108365; seedM:cpd26855), C5H6O5*2, charge 0, SMILES [*]C(=O)OCC(CO)OC([*])=O
- H(+) (MNXM1; mnx:PROTON), H, charge 1, SMILES [H+]
- CPD-1108 (MNXM727360; seedM:cpd22880), C11H15O16P2*2, charge -3, SMILES [*]C(=O)OC[C@H](COP(=O)([O-])O[C@H]1[C@H](O)[C@@H](O)[C@H](OP(=O)([O-])[O-])[C@@H](O)[C@H]1O)OC([*])=O
- H2O (WATER; mnx:WATER), H2O, charge 0, SMILES [H]O[H]
EC numbers: 3.1.4.11 (phosphoinositide phospholipase C)

The same reaction in each source database:
- ModelSEED rxn23591 (RXN-13334.c): H2O + CPD-1108 = H+ + Inositol 1,4-bisphosphate + DIACYLGLYCEROL
- ModelSEED rxn23593 (RXN-13334.e): H2O + CPD-1108 = H+ + Inositol 1,4-bisphosphate + DIACYLGLYCEROL
